# Galactoside O-acetyltransferase (lacA, UniProt P07464)

Organism: Escherichia coli K-12
EC: 2.3.1.18

## Function
May assist cellular detoxification by acetylating non-metabolizable pyranosides, thereby preventing their reentry into the cell.

## Reactions it takes part in
Galactoside O-acetyltransferase => Galactoside O-acetyltransferase